Guanidinoacetate Methyltransferase Deficiency (GAMT Deficiency)
Source: PathBank, through Pathway Commons. Organism: Homo sapiens.
Pathway Commons derived these pairs by rule from the database's reactions. Any PMIDs belong to those reactions, and may not test the pair.

Relations between its molecules:
- ALDH4A1 catalyses a step that precedes the step catalysed by CPS1, GLUD1, PRODH; OAT [PMID 454616, 1737786, 2088925, 3944130, 6819292, 8621661 and 3 more].
- ARG1 catalyses a step that precedes the step catalysed by SLC25A15 [PMID 1008818, 2241902, 2515788, 7649538, 10369256, 12807890 and 3 more].
- ASL catalyses a step that precedes the step catalysed by ARG1 [PMID 1008818, 2241902, 2263616, 2515788, 3463959, 6784763 and 5 more]; RARS1 [PMID 2263616, 6784763, 9256435, 16055448]; RARS2 [PMID 6784763].
- ASS1 catalyses a step that precedes the step catalysed by ASL [PMID 518841, 2263616, 6766737, 6784763, 9256435, 17496144 and 3 more]; EPRS1.
- CPS1 catalyses a step that precedes the step catalysed by OTC [PMID 893420, 3782067, 6249820, 6372096, 7248316, 10347186 and 3 more].
- Each of EGLN1, EGLN2, EGLN3, P4HA3 catalyses a step that precedes the step catalysed by PYCR2.
- GAMT catalyses a step that precedes the step catalysed by CKB [PMID 2001229, 2324105, 2883200, 2914937, 3034271, 4524644 and 7 more].
- GATM catalyses a step that precedes the step catalysed by OAT [PMID 3800397, 6819292]; OTC [PMID 893420, 3782067, 3800397]; RARS1, RARS2.
- GLUD1 catalyses a step that precedes the step catalysed by ALDH4A1, CPS1; OAT [PMID 429360, 1737786, 6819292, 9514741, 11903050, 12054821].
- GOT1 catalyses a step that precedes the step catalysed by EGLN1, EGLN2, EGLN3, P4HA3.
- OAT catalyses a step that precedes the step catalysed by ALDH4A1 [PMID 454616, 2088925, 3944130, 6819292, 8621661, 9514741 and 2 more]; GATM; GLUD1 [PMID 429360, 1737786, 6819292, 9514741, 11903050, 12054821]; OTC [PMID 1737786, 6372096, 6819292, 9514741, 11237854, 12538786].
- OTC catalyses a step that precedes the step catalysed by SLC25A15 [PMID 6372096, 10369256, 11237854, 12538786, 12807890, 12948741 and 1 more].
- PRODH catalyses a step that precedes the step catalysed by ALDH4A1 [PMID 8621661, 9700195, 10192398].
- Each of RARS1, RARS2 catalyses a step that precedes the step catalysed by EPRS1.
- SLC25A15 catalyses a step that precedes the step catalysed by ASS1 [PMID 518841, 10369256, 12807890, 12948741, 17496144, 18263583 and 2 more]; GATM [PMID 8547310, 14598172]; OAT [PMID 9514741, 14598172]; OTC [PMID 6372096, 10369256, 11237854, 12538786, 12807890, 12948741 and 1 more].
- Each of 1-pyrroline-5-carboxylic acid, 1-pyrroline-3-hydroxy-5-carboxylic acid is consumed under control of ALDH4A1, PRODH.
- water is consumed under control of ALDH4A1, CPS1, GLUD1.
- S-adenosyl-L-methionine is consumed under control of GAMT [PMID 2001229].
- ATP is consumed under control of CPS1, RARS1, RARS2.
- glycine is consumed under control of GATM [PMID 8547310].
- (N(omega)-L-arginino)succinic acid is consumed under control of ASL.
- L-ornithine is consumed under control of GATM, OAT, OTC.
- NAD(+) is consumed under control of ALDH4A1, GLUD1.
- L-glutamic acid is consumed under control of ALDH4A1, GLUD1, OAT.
- Each of ammonia, carbon dioxide is consumed under control of CPS1.
- D-proline is consumed under control of DAO [PMID 16141519].
- 4-hydroxy-L-glutamate(2-) is consumed under control of ALDH4A1, GOT1, PRODH.
- guanidinoacetic acid is consumed under control of GAMT [PMID 2001229, 8651275]; GATM [PMID 8547310].
- Each of L-citrulline, L-aspartic acid is consumed under control of ASS1.
- L-arginine is consumed under control of ARG1, GATM, NOS1, RARS1, RARS2.
- NADH is consumed under control of ALDH4A1.
- creatine is consumed under control of CKB [PMID 2883200, 3034271].
- L-proline is consumed under control of EGLN1, EGLN2, EGLN3, EPRS1, P4HA3, PYCR2; PRODH [PMID 10192398].
- L-glutamic 5-semialdehyde is consumed under control of ALDH4A1; OAT [PMID 9514741].
- carbamoyl phosphate is consumed under control of OTC.
- trans-4-hydroxy-L-proline is consumed under control of DAO, PRODH, PYCR2.
- L-4-hydroxyglutamic semialdehyde is consumed under control of PRODH.
- oxaloacetic acid is consumed under control of GOT1.
- 2-oxoglutaric acid is consumed under control of EGLN1, EGLN2, EGLN3, OAT, P4HA3.
- 1-pyrroline-5-carboxylic acid is used to produce L-glutamic 5-semialdehyde, L-glutamic acid, L-proline, NADH.
- water is used to produce 2-oxoglutaric acid, ADP, L-glutamic acid, NADH, ammonia, carbamoyl phosphate, phosphoric acid.
- S-adenosyl-L-methionine is used to produce S-adenosyl-L-homocysteine [PMID 1528988, 1594447, 1847521, 1965190, 2001229, 2403362 and 29 more]; creatine [PMID 2001229].
- ATP is used to produce ADP, adenosine 5'-monophosphate, carbamoyl phosphate, diphosphate(4-), phosphoric acid.
- glycine is used to produce L-ornithine; guanidinoacetic acid [PMID 8547310].
- (N(omega)-L-arginino)succinic acid is used to produce L-arginine, fumaric acid.
- L-ornithine is used to produce L-arginine, L-citrulline, L-glutamic 5-semialdehyde, L-glutamic acid, glycine.
- NAD(+) is used to produce 2-oxoglutaric acid, L-glutamic acid, NADH, ammonia.
- L-glutamic acid is used to produce 1-pyrroline-5-carboxylic acid, 2-oxoglutaric acid, L-ornithine, NAD(+), NADH, ammonia, water.
- Each of ammonia, carbon dioxide is used to produce ADP, carbamoyl phosphate, phosphoric acid.
- D-proline is used to produce 1-pyrroline-2-carboxylic acid, ammonia; hydrogen peroxide [PMID 16141519].
- 4-hydroxy-L-glutamate(2-) is used to produce 4-hydroxy-2-oxoglutaric acid, L-4-hydroxyglutamic semialdehyde, L-aspartic acid.
- guanidinoacetic acid is used to produce glycine [PMID 8547310]; L-arginine; S-adenosyl-L-homocysteine, creatine [PMID 2001229].
- Each of L-citrulline, L-aspartic acid is used to produce (N(omega)-L-arginino)succinic acid, adenosine 5'-monophosphate.
- L-arginine is used to produce L-ornithine, N(5)-[(hydroxyamino)(imino)methyl]-L-ornithine, adenosine 5'-monophosphate, diphosphate(4-), guanidinoacetic acid, urea; nitric oxide [PMID 10376602, 10376603, 10908731, 11029009, 11029403, 11044445 and 13 more].
- NADH is used to produce 1-pyrroline-5-carboxylic acid, NAD(+), water.
- creatine is used to produce N-phosphocreatine.
- L-proline is used to produce 1-pyrroline-5-carboxylic acid, D-proline, succinic acid; adenosine 5'-monophosphate [PMID 911815, 1874447, 1998498, 2176490, 2785919, 3170595 and 23 more]; trans-4-hydroxy-L-proline [PMID 2543975, 3034602, 12714038].
- L-glutamic 5-semialdehyde is used to produce 1-pyrroline-5-carboxylic acid, 2-oxoglutaric acid, L-glutamic acid, L-ornithine.
- carbamoyl phosphate is used to produce L-citrulline.
- trans-4-hydroxy-L-proline is used to produce 1-pyrroline-3-hydroxy-5-carboxylic acid, 4-hydroxy-1-pyrroline-2-carboxylic acid, ammonia, hydrogen peroxide.
- 1-pyrroline-3-hydroxy-5-carboxylic acid is used to produce 4-hydroxy-L-glutamate(2-), L-4-hydroxyglutamic semialdehyde, trans-4-hydroxy-L-proline.
- L-4-hydroxyglutamic semialdehyde is used to produce 1-pyrroline-3-hydroxy-5-carboxylic acid, 4-hydroxy-L-glutamate(2-).
- oxaloacetic acid is used to produce 4-hydroxy-2-oxoglutaric acid, L-aspartic acid.
- 2-oxoglutaric acid is used to produce L-glutamic 5-semialdehyde, L-glutamic acid, succinic acid, trans-4-hydroxy-L-proline.
- ALDH4A1 controls production of 1-pyrroline-5-carboxylic acid, 4-hydroxy-L-glutamate(2-), L-glutamic acid, NAD(+), NADH, water; L-4-hydroxyglutamic semialdehyde [PMID 15849464].
- ARG1 controls production of L-ornithine; urea [PMID 1008818, 2241902, 2515788, 7649538, 16141327].
- ASL controls production of L-arginine, fumaric acid.
- ASS1 controls production of (N(omega)-L-arginino)succinic acid, adenosine 5'-monophosphate.
- CKB controls production of N-phosphocreatine.
- CPS1 controls production of ADP, carbamoyl phosphate, phosphoric acid.
- DAO controls production of 1-pyrroline-2-carboxylic acid, 4-hydroxy-1-pyrroline-2-carboxylic acid, ammonia; hydrogen peroxide [PMID 8103425, 9153402, 16141519, 16616139, 17088322].
- Each of EGLN1, EGLN2, EGLN3, P4HA3 controls production of succinic acid, trans-4-hydroxy-L-proline.
- EPRS1 controls production of adenosine 5'-monophosphate.
- GAMT controls production of S-adenosyl-L-homocysteine, creatine [PMID 2001229].
- GATM controls production of glycine [PMID 8547310]; L-arginine, L-ornithine; guanidinoacetic acid [PMID 8547310, 9148748, 9218780, 11555793].
- GLUD1 controls production of 2-oxoglutaric acid, NADH, ammonia.
- GOT1 controls production of 4-hydroxy-2-oxoglutaric acid, L-aspartic acid.
- NOS1 controls production of nitric oxide [PMID 7526779, 8782602, 8879752, 9173876, 10206825, 10956627 and 8 more]; N(5)-[(hydroxyamino)(imino)methyl]-L-ornithine.
- OAT controls production of 2-oxoglutaric acid, L-glutamic acid, L-ornithine; L-glutamic 5-semialdehyde [PMID 9514741].
- OTC controls production of L-citrulline [PMID 6372096, 12538786].
- PRODH controls production of 1-pyrroline-3-hydroxy-5-carboxylic acid, 1-pyrroline-5-carboxylic acid, 4-hydroxy-L-glutamate(2-), L-4-hydroxyglutamic semialdehyde, L-proline, trans-4-hydroxy-L-proline.
- PYCR2 controls production of 1-pyrroline-3-hydroxy-5-carboxylic acid, 1-pyrroline-5-carboxylic acid.
- Each of RARS1, RARS2 controls production of adenosine 5'-monophosphate, diphosphate(4-).
- 1-pyrroline-5-carboxylic acid reacts with NAD(+), water.
- water reacts with ATP, L-glutamic acid, NAD(+), ammonia; carbon dioxide [PMID 7011879, 7574487, 7672338, 10677517, 10938543, 11101628 and 10 more].
- S-adenosyl-L-methionine reacts with guanidinoacetic acid [PMID 2001229].
- ATP reacts with L-arginine, ammonia, carbon dioxide.
- glycine reacts with L-arginine.
- L-ornithine reacts with 2-oxoglutaric acid, carbamoyl phosphate, guanidinoacetic acid.
- NAD(+) reacts with L-glutamic acid.
- L-glutamic acid reacts with L-glutamic 5-semialdehyde, NADH.
- ammonia reacts with carbon dioxide.
- 4-hydroxy-L-glutamate(2-) reacts with oxaloacetic acid.
- L-citrulline reacts with L-aspartic acid.
- L-proline reacts with 2-oxoglutaric acid.
- SLC25A15 controls transport of the chemical L-ornithine; L-citrulline [PMID 14598172].

Genes (24): ALDH4A1, ARG1, ASL, ASS1, CKB, CPS1, DAO, EGLN1, EGLN2, EGLN3, EPRS1, GAMT, GATM, GLUD1, GOT1, NOS1, OAT, OTC, P4HA3, PRODH, PYCR2, RARS1, RARS2, SLC25A15
Small molecules (42): (N(omega)-L-arginino)succinic acid; 1-pyrroline-2-carboxylic acid; 1-pyrroline-3-hydroxy-5-carboxylic acid; 1-pyrroline-5-carboxylic acid; 2-oxoglutaric acid; 4-hydroxy-1-pyrroline-2-carboxylic acid; 4-hydroxy-2-oxoglutaric acid; 4-hydroxy-L-glutamate(2-); ADP; ATP; D-proline; L-4-hydroxyglutamic semialdehyde; L-arginine; L-aspartic acid; L-citrulline; L-glutamic 5-semialdehyde; L-glutamic acid; L-ornithine; L-proline; N(5)-[(hydroxyamino)(imino)methyl]-L-ornithine; N-phosphocreatine; NAD(+); NADH; S-adenosyl-L-homocysteine; S-adenosyl-L-methionine; adenosine 5'-monophosphate; ammonia; carbamoyl phosphate; carbon dioxide; creatine; diphosphate(4-); fumaric acid; glycine; guanidinoacetic acid; hydrogen peroxide; nitric oxide; oxaloacetic acid; phosphoric acid; succinic acid; trans-4-hydroxy-L-proline; urea; water